digitoxigenin biosynthesis

Organisms with evidence: Digitalis, Digitalis lanata, Digitalis purpurea
Source: MetaCyc

Reactions in order:
1. progesterone + NADPH + H+ => 5β-pregnan-3,20 dione + NADP+ (EC 1.3.1.M16; RXN-9726)
   enzyme: progesterone 5β-reductase [Digitalis lanata], encoded by P5BR (Q6PQJ9)
   enzyme: progesterone 5β-reductase [Arabidopsis thaliana], encoded by VEP1 (At4g24220)
2. H+ + 5β-pregnan-3,20 dione + NADPH <=> 3β-hydroxy-5β-pregnane-20-one + NADP+ (EC 1.1.1.277; 1.1.1.277-RXN)
   enzyme: 3β-hydroxy-5β-steroid dehydrogenase, gene not recorded
3. 3β-hydroxy-5β-pregnane-20-one + a reduced [NADPH-hemoprotein reductase] + oxygen => 5β-pregnane-3β,14β-diol-20-one + an oxidized [NADPH-hemoprotein reductase] + H2O (EC 1.14.14.-; RXN-20955)
   no enzyme is linked to this step in the database
4. 5β-pregnane-3β,14β-diol-20-one + a reduced [NADPH-hemoprotein reductase] + oxygen => 3β,14β,21-trihydroxy-5β-pregnane-20-one + an oxidized [NADPH-hemoprotein reductase] + H2O (EC 1.14.14.-; RXN-20956)
   no enzyme is linked to this step in the database
5. malonyl-CoA + 3β,14β,21-trihydroxy-5β-pregnane-20-one => 3β,14β-dihydroxy-5β-pregnane-20-one-21-O-malonylhemiester + coenzyme A (EC 2.3.1.-; RXN-20960)
   enzyme: malonyl-CoA:21-hydroxypregnane-21-O-malonyltransferase, gene not recorded
   enzyme: malonyl-CoA:21-hydroxypregnane-21-O-malonyltransferase [Digitalis lanata], encoded by 21MaT
6. 3β,14β-dihydroxy-5β-pregnane-20-one-21-O-malonylhemiester + H+ => (20,21)-dihydro-20-hydroxydigitoxigenin + CO2 (RXN-20957; spontaneous)
7. (20,21)-dihydro-20-hydroxydigitoxigenin => digitoxigenin + H2O (RXN-20958; spontaneous)
8. digitoxigenin + a reduced [NADPH-hemoprotein reductase] + oxygen => gitoxigenin + an oxidized [NADPH-hemoprotein reductase] + H2O (EC 1.14.14.M47; RXN-20962)
   no enzyme is linked to this step in the database
9. progesterone + NADPH + H+ => 5α-pregnane-3,20-dione + NADP+ (EC 1.3.1.22; PROGESTERONE-5-ALPHA-REDUCTASE-RXN)
   enzyme: progesterone 5α-reductase [Homo sapiens], encoded by SRD5A1 (P18405), SRD5A2 (P31213); located in membrane
   enzyme: progesterone 5α-reductase, gene not recorded
   enzyme: progesterone 5alpha-reductase [Digitalis lanata], encoded by P5AR
10. H+ + 5α-pregnane-3,20-dione + NADPH <=> 3β-hydroxy-5α-pregnane-20-one + NADP+ (EC 1.1.1.278; 1.1.1.278-RXN)
   enzyme: 3α-hydroxysteroid dehydrogenase [Homo sapiens], encoded by AKR1C4 (P17516), AKR1C1 (Q04828); located in cytoplasm
   enzyme: NADPH:3α-hydroxysteroid 5α-oxidoreductase, gene not recorded
   enzyme: 3α-hydroxysteroid dehydrogenase [Homo sapiens], encoded by AKR1C2 (P52895), AKR1C3 (P42330)

Genes (10): P5BR, VEP1, 21MaT, SRD5A1, SRD5A2, P5AR, AKR1C4, AKR1C1, AKR1C2, AKR1C3

Identifier: PWY-6032
Synonyms: cardenolide biosynthesis
Pathway class: Sterol Biosynthesis
Expected taxonomic range: Digitalis
References: PMID 17184799

Summary:
Digitalis is a plant genus that belong to the Plantaginaceae and comprises several therapeutic species. Plants of the genus Digitalis produce cardiac glycosides [PMID 17184799]. Cardenolides represent products of pharmaceutical value and possess a very complex basic skeleton of genin. It is widely accepted that the biosynthesis of cardenolides is connected to morphological differentiation, because the cardenolide content could be increased in the tissue after onset of differentiation [Berglund92] [Hirotani77], [Grave80]. Digitalis cardenolides are characterized by a steroid nucleus with rings connected cis-trans-cis' it has a 14beta-hydroxy group and an unsaturated five membered lactone ring is subsitituted at C-17beta.
